MetaCyc pathway class: Alginate Biosynthesis

ModelSEED biochemistry holds 9 reactions in this class.

Broader classes: Polysaccharide Biosynthesis; Glycan Biosynthesis; Glycan Pathways; Carbohydrate Biosynthesis

Pathways whose reactions all fall in this class (1):
- alginate biosynthesis I (algal) (5 reactions)
Reactions placed directly in the class:
rxn13214 | acetic ester transport (extracellular) | Acetic ester [inside] <=> Acetic ester [outside]
rxn48137 | unnamed reaction | Acetic ester + ALGINATE <=> Acetylated-Alginate
rxn47002 | unnamed reaction | Acetylated-Alginate [inside] <=> Acetylated-Alginate [outside]
rxn44085 | unnamed reaction | Poly-beta-D-Mannuronate [inside] <=> Poly-beta-D-Mannuronate [outside]